Thiobarbituric Acid Reactive Substances (part 1 of 3)
Rattus norvegicus, Comparative Toxicogenomics Database, MeSH D017392

Interactions in context:
- [LEPR gene mutant form results in increased oxidation of Phospholipids] which results in increased abundance of Thiobarbituric Acid Reactive Substances (PMID 29743445)
- WNT3A protein results in decreased abundance of Thiobarbituric Acid Reactive Substances (PMID 23875703)

Effects on cell and tissue processes:
- [[Gallic Acid results in decreased cellular response to gamma radiation] which affects detection of oxidative stress] which affects the abundance of Thiobarbituric Acid Reactive Substances, in Kidney (PMID 38894622)
- [[N-(4-methoxybenzyl)-N'-(5-nitro-1,3-thiazol-2-yl)urea results in decreased cellular response to gamma radiation] which affects detection of oxidative stress] which affects the abundance of Thiobarbituric Acid Reactive Substances, in Kidney (PMID 38894622)
- 7-hydroxycoumarin inhibits the reaction [[Glycerol results in increased detection of oxidative stress] which results in increased abundance of Thiobarbituric Acid Reactive Substances], in Kidney (PMID 34409680)
- [Arsenic results in increased detection of oxidative stress] which results in increased abundance of Thiobarbituric Acid Reactive Substances, in Testis (PMID 36813806)
- [Arsenic results in increased detection of oxidative stress] which results in increased abundance of Thiobarbituric Acid Reactive Substances, in Liver (PMID 25062976)
- [bergenin co-treated with bisphenol A diglycidyl ether] inhibits the reaction [[Sodium Azide results in increased detection of oxidative stress] which results in increased abundance of Thiobarbituric Acid Reactive Substances], in Brain (PMID 36249784)
- bisphenol A diglycidyl ether inhibits the reaction [7-hydroxycoumarin inhibits the reaction [[Glycerol results in increased detection of oxidative stress] which results in increased abundance of Thiobarbituric Acid Reactive Substances]], in Kidney (PMID 34409680)
- bisphenol A diglycidyl ether inhibits the reaction [stevioside inhibits the reaction [[Glycerol results in increased detection of oxidative stress] which results in increased abundance of Thiobarbituric Acid Reactive Substances]], in Kidney (PMID 32737941)
- [[Cadmium Chloride results in increased abundance of Cadmium] which results in increased detection of oxidative stress] which results in increased abundance of Thiobarbituric Acid Reactive Substances, in Serum (PMID 38712533)
- caryophyllene inhibits the reaction [[Isoproterenol results in increased detection of oxidative stress] which results in increased abundance of Thiobarbituric Acid Reactive Substances], in Heart (PMID 34816538)
- corilagin inhibits the reaction [[Doxorubicin results in increased detection of oxidative stress] which results in increased abundance of Thiobarbituric Acid Reactive Substances], in Heart, Mitochondria (PMID 34605098)
- [cyantraniliprole results in increased detection of oxidative stress] which results in increased abundance of Thiobarbituric Acid Reactive Substances, in Uterus (PMID 39848461)
- [[Dietary Fats co-treated with Sucrose] results in increased detection of oxidative stress] which results in increased abundance of Thiobarbituric Acid Reactive Substances, in Kidney (PMID 39986364)
- [Doxorubicin results in increased detection of oxidative stress] which results in increased abundance of Thiobarbituric Acid Reactive Substances, in Heart, Mitochondria (PMID 34605098)
- eupafolin inhibits the reaction [[[Streptozocin co-treated with Niacinamide] affects detection of oxidative stress] which results in increased abundance of Thiobarbituric Acid Reactive Substances], in Liver (PMID 37566541)
- [Fenitrothion results in increased detection of oxidative stress] which results in increased abundance of Thiobarbituric Acid Reactive Substances, in Fetus, Liver (PMID 33439051)
- fisetin inhibits the reaction [[Arsenic results in increased detection of oxidative stress] which results in increased abundance of Thiobarbituric Acid Reactive Substances], in Testis (PMID 36813806)
- [Fluorouracil results in increased detection of oxidative stress] which results in increased abundance of Thiobarbituric Acid Reactive Substances, in Intestines (PMID 34665902)
- gamma-sitosterol inhibits the reaction [[[Dietary Fats co-treated with Sucrose] results in increased detection of oxidative stress] which results in increased abundance of Thiobarbituric Acid Reactive Substances], in Kidney (PMID 39986364)
- [Glycerol results in increased detection of oxidative stress] which results in increased abundance of Thiobarbituric Acid Reactive Substances, in Kidney (PMID 32737941, 34409680)
- hesperetin inhibits the reaction [[[Streptozocin co-treated with Dietary Fats] results in increased detection of oxidative stress] which results in increased abundance of Thiobarbituric Acid Reactive Substances], in Kidney (PMID 34922902)
- [Indomethacin affects detection of oxidative stress] which results in increased abundance of Thiobarbituric Acid Reactive Substances (PMID 35752295)
- [Isoproterenol results in increased detection of oxidative stress] which results in increased abundance of Thiobarbituric Acid Reactive Substances, in Heart (PMID 34816538)
- [Isoproterenol results in increased detection of oxidative stress] which results in increased abundance of Thiobarbituric Acid Reactive Substances, in Plasma (PMID 38439645)
- [Isotretinoin affects detection of oxidative stress] which results in increased abundance of Thiobarbituric Acid Reactive Substances (PMID 35752295)
- Metformin inhibits the reaction [[[Dietary Fats co-treated with Sucrose] results in increased detection of oxidative stress] which results in increased abundance of Thiobarbituric Acid Reactive Substances], in Kidney (PMID 39986364)
- [methamidophos affects detection of oxidative stress] which results in increased abundance of Thiobarbituric Acid Reactive Substances, in Brain (PMID 19778260)
- p-coumaric acid inhibits the reaction [[Isoproterenol results in increased detection of oxidative stress] which results in increased abundance of Thiobarbituric Acid Reactive Substances], in Plasma (PMID 38439645)
- Phenylisopropyladenosine inhibits the reaction [[methamidophos affects detection of oxidative stress] which results in increased abundance of Thiobarbituric Acid Reactive Substances], in Brain (PMID 19778260)
- pimagedine inhibits the reaction [[sodium arsenite results in increased detection of oxidative stress] which results in increased abundance of Thiobarbituric Acid Reactive Substances], in Kidney (PMID 34006163)
- pimagedine inhibits the reaction [[sodium arsenite results in increased detection of oxidative stress] which results in increased abundance of Thiobarbituric Acid Reactive Substances], in Liver (PMID 34006163)
- Plant Extracts inhibits the reaction [[[Streptozocin co-treated with Dietary Fats] results in increased detection of oxidative stress] which results in increased abundance of Thiobarbituric Acid Reactive Substances], in Kidney (PMID 34922902)
- Quercetin inhibits the reaction [[Fenitrothion results in increased detection of oxidative stress] which results in increased abundance of Thiobarbituric Acid Reactive Substances], in Fetus, Liver (PMID 33439051)
- Quercetin inhibits the reaction [[[Streptozocin co-treated with Dietary Fats] results in increased detection of oxidative stress] which results in increased abundance of Thiobarbituric Acid Reactive Substances], in Kidney (PMID 34922902)
- Quercetin inhibits the reaction [[[Streptozocin co-treated with Niacinamide] affects detection of oxidative stress] which results in increased abundance of Thiobarbituric Acid Reactive Substances], in Liver (PMID 37566541)
- S-methylisothiopseudouronium inhibits the reaction [[sodium arsenite results in increased detection of oxidative stress] which results in increased abundance of Thiobarbituric Acid Reactive Substances], in Kidney (PMID 34006163)
- S-methylisothiopseudouronium inhibits the reaction [[sodium arsenite results in increased detection of oxidative stress] which results in increased abundance of Thiobarbituric Acid Reactive Substances], in Liver (PMID 34006163)
- [sodium arsenite results in increased detection of oxidative stress] which results in increased abundance of Thiobarbituric Acid Reactive Substances, in Liver (PMID 34006163)
- [sodium arsenite results in increased detection of oxidative stress] which results in increased abundance of Thiobarbituric Acid Reactive Substances, in Kidney (PMID 34006163)
- [[Sodium Azide co-treated with bergenin] results in increased detection of oxidative stress] which results in increased abundance of Thiobarbituric Acid Reactive Substances, in Brain (PMID 36249784)
- [[Sodium Azide co-treated with Donepezil] results in increased detection of oxidative stress] which results in increased abundance of Thiobarbituric Acid Reactive Substances, in Brain (PMID 36249784)
- [Sodium Azide results in increased detection of oxidative stress] which results in increased abundance of Thiobarbituric Acid Reactive Substances, in Brain (PMID 36249784)
- [Sodium Glutamate results in increased detection of oxidative stress] which results in increased abundance of Thiobarbituric Acid Reactive Substances, in Liver (PMID 34560825)
- [Sodium Glutamate results in increased detection of oxidative stress] which results in increased abundance of Thiobarbituric Acid Reactive Substances, in Hepatocytes (PMID 34560825)
- [Sodium Glutamate results in increased detection of oxidative stress] which results in increased abundance of Thiobarbituric Acid Reactive Substances, in Heart (PMID 34560825)
- [Sodium Glutamate results in increased detection of oxidative stress] which results in increased abundance of Thiobarbituric Acid Reactive Substances, in Myocytes, Cardiac (PMID 34560825)
- stevioside inhibits the reaction [[Glycerol results in increased detection of oxidative stress] which results in increased abundance of Thiobarbituric Acid Reactive Substances], in Kidney (PMID 32737941)
- [[Streptozocin co-treated with Dietary Fats] results in increased detection of oxidative stress] which results in increased abundance of Thiobarbituric Acid Reactive Substances, in Kidney (PMID 34922902)
- [[Streptozocin co-treated with Niacinamide] affects detection of oxidative stress] which results in increased abundance of Thiobarbituric Acid Reactive Substances, in Liver (PMID 37566541)
- Thymol inhibits the reaction [[Fluorouracil results in increased detection of oxidative stress] which results in increased abundance of Thiobarbituric Acid Reactive Substances], in Intestines (PMID 34665902)
- [1,2-Dimethylhydrazine affects lipid catabolic process] which results in increased abundance of Thiobarbituric Acid Reactive Substances, in Colon (PMID 34627785)
- 1-trifluoromethoxyphenyl-3-(1-propionylpiperidine-4-yl)urea inhibits the reaction [Docosahexaenoic Acids inhibits the reaction [[Rotenone affects lipid catabolic process] which results in increased abundance of Thiobarbituric Acid Reactive Substances]], in Corpus Striatum (PMID 33279658)
- 2-tert-butylhydroquinone inhibits the reaction [[Cisplatin affects lipid catabolic process] which results in increased abundance of Thiobarbituric Acid Reactive Substances], in Testis (PMID 32565124)
- 2-tert-butylhydroquinone inhibits the reaction [[Cisplatin affects lipid catabolic process] which results in increased abundance of Thiobarbituric Acid Reactive Substances], in Epididymis (PMID 32565124)
- 5-Methoxypsoralen inhibits the reaction [[Isoproterenol affects lipid catabolic process] which results in increased abundance of Thiobarbituric Acid Reactive Substances], in Serum (PMID 35815753)
- 5-Methoxypsoralen inhibits the reaction [[Isoproterenol affects lipid catabolic process] which results in increased abundance of Thiobarbituric Acid Reactive Substances], in Heart (PMID 35815753)
- 7-hydroxycoumarin inhibits the reaction [[Glycerol affects lipid catabolic process] which results in increased abundance of Thiobarbituric Acid Reactive Substances], in Kidney (PMID 34409680)
- [9,10-Dimethyl-1,2-benzanthracene affects lipid catabolic process] which results in increased abundance of Thiobarbituric Acid Reactive Substances, in Plasma (PMID 33759307)
- [9,10-Dimethyl-1,2-benzanthracene affects lipid catabolic process] which results in increased abundance of Thiobarbituric Acid Reactive Substances, in Mammary Glands, Animal (PMID 33759307)
- [9,10-Dimethyl-1,2-benzanthracene results in increased lipid catabolic process] which results in increased abundance of Thiobarbituric Acid Reactive Substances, in Plasma (PMID 31476248)
- [9,10-Dimethyl-1,2-benzanthracene results in increased lipid catabolic process] which results in increased abundance of Thiobarbituric Acid Reactive Substances, in Mammary Glands, Animal (PMID 31476248)
- [acephate affects lipid catabolic process] which results in decreased abundance of Thiobarbituric Acid Reactive Substances, in Liver (PMID 33217513)
- [[acephate co-treated with mancozeb co-treated with carbendazim] affects lipid catabolic process] which results in decreased abundance of Thiobarbituric Acid Reactive Substances, in Liver (PMID 33217513)
- [[ammonium ferrous sulfate co-treated with Ascorbic Acid] affects lipid catabolic process] which results in increased abundance of Thiobarbituric Acid Reactive Substances, in Liver, Mitochondria (PMID 24026541)
- anethole inhibits the reaction [[Isoproterenol affects lipid catabolic process] which results in increased abundance of Thiobarbituric Acid Reactive Substances], in Heart, Mitochondria (PMID 35430261)
- argan oil inhibits the reaction [[Dietary Fats affects lipid catabolic process] which results in increased abundance of Thiobarbituric Acid Reactive Substances], in Plasma (PMID 25694362)
- Ascorbic Acid inhibits the reaction [[[lead acetate results in increased abundance of Lead] which affects lipid catabolic process] which results in increased abundance of Thiobarbituric Acid Reactive Substances], in Cerebellum, Synaptosomes (PMID 32407874)
- betulin inhibits the reaction [[9,10-Dimethyl-1,2-benzanthracene affects lipid catabolic process] which results in increased abundance of Thiobarbituric Acid Reactive Substances], in Plasma (PMID 33759307)
- betulin inhibits the reaction [[9,10-Dimethyl-1,2-benzanthracene affects lipid catabolic process] which results in increased abundance of Thiobarbituric Acid Reactive Substances], in Mammary Glands, Animal (PMID 33759307)
- bisphenol A diglycidyl ether inhibits the reaction [7-hydroxycoumarin inhibits the reaction [[Glycerol affects lipid catabolic process] which results in increased abundance of Thiobarbituric Acid Reactive Substances]], in Kidney (PMID 34409680)
- [bisphenol A results in increased lipid catabolic process] which results in increased abundance of Thiobarbituric Acid Reactive Substances, in Ovary (PMID 31424294)
- [bisphenol B results in increased lipid catabolic process] which results in increased abundance of Thiobarbituric Acid Reactive Substances, in Ovary (PMID 31424294)
- [bisphenol F results in increased lipid catabolic process] which results in increased abundance of Thiobarbituric Acid Reactive Substances, in Ovary (PMID 31424294)
- [bisphenol S results in increased lipid catabolic process] which results in increased abundance of Thiobarbituric Acid Reactive Substances, in Ovary (PMID 31424294)
- Bosentan inhibits the reaction [[[sodium arsenite results in increased abundance of Arsenic] which affects lipid catabolic process] which results in increased abundance of Thiobarbituric Acid Reactive Substances], in Kidney (PMID 33026618)
- Bosentan inhibits the reaction [[[sodium arsenite results in increased abundance of Arsenic] which affects lipid catabolic process] which results in increased abundance of Thiobarbituric Acid Reactive Substances], in Liver (PMID 33026618)
- [Cacodylic Acid affects lipid catabolic process] which results in increased abundance of Thiobarbituric Acid Reactive Substances, in Serum (PMID 32474354)
- [Cacodylic Acid affects lipid catabolic process] which results in increased abundance of Thiobarbituric Acid Reactive Substances, in Urinary Bladder (PMID 32474354)
- [carbendazim affects lipid catabolic process] which results in decreased abundance of Thiobarbituric Acid Reactive Substances, in Liver (PMID 33217513)
- [[carbendazim co-treated with acephate] affects lipid catabolic process] which results in decreased abundance of Thiobarbituric Acid Reactive Substances, in Liver (PMID 33217513)
- [Cholesterol, Dietary affects lipid catabolic process] which results in increased abundance of Thiobarbituric Acid Reactive Substances, in Serum (PMID 35734936)
- [Cisplatin affects lipid catabolic process] which results in increased abundance of Thiobarbituric Acid Reactive Substances, in Testis (PMID 32565124)
- [Cisplatin affects lipid catabolic process] which results in increased abundance of Thiobarbituric Acid Reactive Substances, in Epididymis (PMID 32565124)
- [Cisplatin affects lipid catabolic process] which results in increased abundance of Thiobarbituric Acid Reactive Substances, in Liver (PMID 32860823)
- citral inhibits the reaction [[Diethylnitrosamine affects lipid catabolic process] which results in increased abundance of Thiobarbituric Acid Reactive Substances], in Plasma (PMID 32302048)
- [cyantraniliprole affects lipid catabolic process] which results in increased abundance of Thiobarbituric Acid Reactive Substances, in Uterus (PMID 34968715)
- [Dietary Fats affects lipid catabolic process] which results in increased abundance of Thiobarbituric Acid Reactive Substances, in Plasma (PMID 25694362)
- [Diethylnitrosamine affects lipid catabolic process] which results in increased abundance of Thiobarbituric Acid Reactive Substances, in Plasma (PMID 32302048)
- diphenyldiselenide inhibits the reaction [[Cisplatin affects lipid catabolic process] which results in increased abundance of Thiobarbituric Acid Reactive Substances], in Liver (PMID 32860823)
- Docosahexaenoic Acids inhibits the reaction [[Rotenone affects lipid catabolic process] which results in increased abundance of Thiobarbituric Acid Reactive Substances], in Corpus Striatum (PMID 33279658)
- [Doxorubicin affects lipid catabolic process] which results in increased abundance of Thiobarbituric Acid Reactive Substances, in Heart (PMID 32691977)
- [Doxorubicin affects lipid catabolic process] which results in increased abundance of Thiobarbituric Acid Reactive Substances, in Myocardium, Mitochondria (PMID 34343525)
- ebselen inhibits the reaction [[Cisplatin affects lipid catabolic process] which results in increased abundance of Thiobarbituric Acid Reactive Substances], in Liver (PMID 32860823)
- [Ethanol affects lipid catabolic process] which results in increased abundance of Thiobarbituric Acid Reactive Substances, in Hepatocytes, Intracellular Space (PMID 22486562)
- [Ethanol affects lipid catabolic process] which results in increased abundance of Thiobarbituric Acid Reactive Substances, in Hepatocytes, Extracellular Space (PMID 22486562)
- ferruginol inhibits the reaction [[Isoproterenol affects lipid catabolic process] which results in increased abundance of Thiobarbituric Acid Reactive Substances], in Plasma (PMID 32946155)
- ferruginol inhibits the reaction [[Isoproterenol affects lipid catabolic process] which results in increased abundance of Thiobarbituric Acid Reactive Substances], in Heart (PMID 32946155)
- geraniol inhibits the reaction [[Doxorubicin affects lipid catabolic process] which results in increased abundance of Thiobarbituric Acid Reactive Substances], in Myocardium, Mitochondria (PMID 34343525)
- geraniol inhibits the reaction [[Isoproterenol affects lipid catabolic process] which results in increased abundance of Thiobarbituric Acid Reactive Substances], in Plasma (PMID 35608392)
- geraniol inhibits the reaction [[Isoproterenol affects lipid catabolic process] which results in increased abundance of Thiobarbituric Acid Reactive Substances], in Heart (PMID 35608392)
- Glyburide inhibits the reaction [[Streptozocin affects lipid catabolic process] which results in increased abundance of Thiobarbituric Acid Reactive Substances], in Plasma (PMID 33724628)
- Glyburide inhibits the reaction [[Streptozocin affects lipid catabolic process] which results in increased abundance of Thiobarbituric Acid Reactive Substances], in Pancreas (PMID 33724628)
- [Glycerol affects lipid catabolic process] which results in increased abundance of Thiobarbituric Acid Reactive Substances, in Kidney (PMID 34409680)
- hydroquinone inhibits the reaction [[[ammonium ferrous sulfate co-treated with Ascorbic Acid] affects lipid catabolic process] which results in increased abundance of Thiobarbituric Acid Reactive Substances], in Liver, Mitochondria (PMID 24026541)
- [Isoproterenol affects lipid catabolic process] which results in increased abundance of Thiobarbituric Acid Reactive Substances, in Heart, Mitochondria (PMID 32627257, 35430261)
- [Isoproterenol affects lipid catabolic process] which results in increased abundance of Thiobarbituric Acid Reactive Substances, in Plasma (PMID 32946155, 35608392)
- [Isoproterenol affects lipid catabolic process] which results in increased abundance of Thiobarbituric Acid Reactive Substances, in Heart (PMID 32946155, 34435724, 35608392)
- [Isoproterenol affects lipid catabolic process] which results in increased abundance of Thiobarbituric Acid Reactive Substances, in Serum (PMID 35815753)
- [[lead acetate results in increased abundance of Lead] which affects lipid catabolic process] which results in increased abundance of Thiobarbituric Acid Reactive Substances, in Cerebellum, Synaptosomes (PMID 32407874)
- [[lipopolysaccharide, Escherichia coli O111 B4 co-treated with Galactosamine] affects lipid catabolic process] which results in increased abundance of Thiobarbituric Acid Reactive Substances, in Kidney (PMID 35838105)
- [[lipopolysaccharide, Escherichia coli O111 B4 co-treated with Galactosamine] affects lipid catabolic process] which results in increased abundance of Thiobarbituric Acid Reactive Substances, in Liver (PMID 35838105)
- [[lipopolysaccharide, Escherichia coli O111 B4 co-treated with Galactosamine] affects lipid catabolic process] which results in increased abundance of Thiobarbituric Acid Reactive Substances, in Liver, Microsomes (PMID 35838105)
- Lovastatin inhibits the reaction [[Cholesterol, Dietary affects lipid catabolic process] which results in increased abundance of Thiobarbituric Acid Reactive Substances], in Serum (PMID 35734936)
- Lutein inhibits the reaction [[Isoproterenol affects lipid catabolic process] which results in increased abundance of Thiobarbituric Acid Reactive Substances], in Heart (PMID 34435724)
- [mancozeb affects lipid catabolic process] which results in decreased abundance of Thiobarbituric Acid Reactive Substances, in Liver (PMID 33217513)
- [[mancozeb co-treated with acephate] affects lipid catabolic process] which results in decreased abundance of Thiobarbituric Acid Reactive Substances, in Liver (PMID 33217513)
- [[mancozeb co-treated with carbendazim] affects lipid catabolic process] which results in decreased abundance of Thiobarbituric Acid Reactive Substances, in Liver (PMID 33217513)
- monoisoamyl-2,3-dimercaptosuccinate inhibits the reaction [[Cacodylic Acid affects lipid catabolic process] which results in increased abundance of Thiobarbituric Acid Reactive Substances], in Urinary Bladder (PMID 32474354)
- monoisoamyl-2,3-dimercaptosuccinate inhibits the reaction [[sodium arsenite affects lipid catabolic process] which results in increased abundance of Thiobarbituric Acid Reactive Substances], in Serum (PMID 32474354)
- monoisoamyl-2,3-dimercaptosuccinate inhibits the reaction [[sodium arsenite affects lipid catabolic process] which results in increased abundance of Thiobarbituric Acid Reactive Substances], in Urinary Bladder (PMID 32474354)
- [Paraquat affects lipid catabolic process] which results in increased abundance of Thiobarbituric Acid Reactive Substances, in Hippocampus (PMID 34048864)
- piclamilast inhibits the reaction [[1,2-Dimethylhydrazine affects lipid catabolic process] which results in increased abundance of Thiobarbituric Acid Reactive Substances], in Colon (PMID 34627785)
- piperlongumine inhibits the reaction [[Streptozocin affects lipid catabolic process] which results in increased abundance of Thiobarbituric Acid Reactive Substances], in Plasma (PMID 33724628)
- piperlongumine inhibits the reaction [[Streptozocin affects lipid catabolic process] which results in increased abundance of Thiobarbituric Acid Reactive Substances], in Pancreas (PMID 33724628)
- [plumbagin affects lipid catabolic process] which results in increased abundance of Thiobarbituric Acid Reactive Substances, in Testis (PMID 34302802)
